Organism: Desulfomicrobium baculatum DSM 4028
Source: RegPrecise 3
Regulator type: Transcription factor
Regulation mode: repressor
Size: 2 genes in 1 operons
Method: comparative genomics reconstruction; positions are relative to the first gene's start codon

Regulated operons:
- groS-groL. Site: TTGGCACTCCCCATTGCCGAGCGCCAA at -76 (score 5.9). Genes: groS (Dbac_2625): Heat shock protein 60 family co-chaperone GroES; groL (Dbac_2624): Heat shock protein 60 family chaperone GroEL.

Regulon: HrcA regulon
Biological process: Heat shock response
Effector: Heat shock
Regulator family: HrcA
Regulator locus tag: Dbac_2882
Regulog: HrcA - Desulfovibrionales
